pyruvate fermentation to isobutanol (engineered)

Organisms with evidence: Escherichia coli str. K-12 substr. MG1655, Cupriavidus necator H16, Methanococcus aeolicus, Lactococcus lactis subsp. lactis bv. diacetylactis, Klebsiella pneumoniae, Saccharomyces cerevisiae, Lactococcus lactis
Source: MetaCyc
The source copy stores no step order; order and directions below are inferred from shared metabolites.

Steps:
1. H+ + 2 pyruvate => (S)-2-acetolactate + CO2 (EC 2.2.1.6; ACETOLACTSYN-RXN)
   enzyme: acetolactate synthase [Escherichia coli], encoded by ilvM (b3769); cofactors: FAD, thiamine diphosphate; inhibited by sulfometuron methyl, glyoxylate; located in cytosol
   enzyme: (S)-2-acetolactate synthase [Ralstonia eutropha], encoded by ilvH (Q0KCU3) + ilvB (Q0KCU4); cofactors: FAD, thiamine diphosphate; inhibited by L-leucine, L-isoleucine, 3-methyl-2-oxobutanoate, (2R)-2,3-dihydroxy-3-methylbutanoate, L-valine
   enzyme: pyruvate:pyruvate acetaldehydetransferase (decarboxylating) [Methanococcus aeolicus], encoded by ilvB (O08353) + ilvN (O08354); cofactors: a flavin, thiamine diphosphate, Mg2+; inhibited by L-isoleucine (competitive), L-valine (competitive)
   enzyme: α-acetolactate synthase [Lactococcus lactis], encoded by als (Q7DAV2)
   enzyme: acetolactate synthase [Escherichia coli], encoded by ilvB (b3671) + ilvN (b3670); cofactors: FAD, thiamine diphosphate, Mg2+; inhibited by L-leucine, 2-oxobutanoate, L-valine; located in cytosol
   enzyme: acetolactate synthase [Escherichia coli], encoded by ilvI (b0077) + ilvH (b0078); cofactors: thiamine diphosphate, FAD, Mg2+; inhibited by L-isoleucine, L-valine, sulfometuron methyl, L-leucine; located in cytosol
   enzyme: acetolactate synthase [Klebsiella pneumoniae], encoded by budB (P27696); cofactors: thiamine diphosphate
   enzyme: acetolactate synthase [Escherichia coli], encoded by ilvG (b4488)
2. (S)-2-acetolactate + NADPH + H+ => (2R)-2,3-dihydroxy-3-methylbutanoate + NADP+ (EC 1.1.1.86; ACETOLACTREDUCTOISOM-RXN)
   enzyme: (R)-2,3-dihydroxy-3-methylbutanoate isomeroreductase [Ralstonia eutropha], encoded by ilvC (H16_A1037); cofactors: Mg2+; inhibited by L-isoleucine, L-valine, L-leucine
   enzyme: (2R)-2,3-dihydroxy-3-methylbutanoate:NADP+ oxidoreductase (isomerizing) [Escherichia coli], encoded by ilvC (b3774); cofactors: Mg2+; inhibited by 2-methylphosphinoyl-2-hydroxyacetate (competitive), N-hydroxy-N-isopropyloxamate (irreversible), 2,3-dihydroxy-3-methylbutanoate (noncompetitive), NADP+ (competitive); located in cytosol
3. (2R)-2,3-dihydroxy-3-methylbutanoate => 3-methyl-2-oxobutanoate + H2O (EC 4.2.1.9; DIHYDROXYISOVALDEHYDRAT-RXN)
   enzyme: (R)-2,3-dihydroxy-3-methylbutanoate dehydratase [Ralstonia eutropha], encoded by ilvD (Q0K7F8); inhibited by L-leucine, L-valine
   enzyme: 2,3-dihydroxy-isovalerate dehydratase [Escherichia coli], encoded by ilvD (b3771); cofactors: a [4Fe-4S] iron-sulfur cluster; inhibited by p-chloromercuribenzoate, sodium fluoride; located in cytosol
   enzyme: 2,3-dihydroxy-isovalerate dehydratase, gene not recorded (protein dihydroxy acid dehydratase subunit); cofactors: an iron-sulfur cluster, Fe2+, Co2+, Ni2+; inhibited by oxygen, hydrogen cyanide, Cu2+
   enzyme: 2,3-dihydroxy-isovalerate dehydratase [Methanococcus aeolicus], encoded by ilvD
4. 3-methyl-2-oxobutanoate + H+ => isobutanal + CO2 (EC 4.1.1.72; RXN-7643)
   enzyme: 2-oxoisovalerate carboxy-lyase [Saccharomyces cerevisiae], encoded by PDC6 (YGR087C)
   enzyme: 3-methyl-2-oxobutanoate decarboxylase [Saccharomyces cerevisiae], encoded by PDC5 (YLR134W), PDC1 (YLR044C)
   enzyme: α-ketoisovalerate decarboxylase [Lactococcus lactis], encoded by kivD (Q684J7); cofactors: Mg2+; inhibited by phosphoramidon
5. H+ + isobutanal + NADH <=> isobutanol + NAD+ (EC 1.1.1.1; RXN-7657)
   enzyme: isobutanol dehydrogenase [Saccharomyces cerevisiae], encoded by ADH5 (YBR145W), ADH2 (YMR303C), ADH4 (YGL256W), ADH1 (YOL086C), ADH3 (YMR083W)
   enzyme: isobutanol:NAD+ oxidoreductase [Saccharomyces cerevisiae], encoded by SFA1 (YDL168W)

Genes (20): ilvM, ilvH, ilvB, ilvN, als, ilvI, budB, ilvG, ilvC, ilvD, PDC6, PDC5, kivD, PDC1, ADH5, ADH2, ADH4, ADH1, SFA1, ADH3

Identifier: PWY-7111
Synonyms: isobutanol biosynthesis; pyruvic acid fermentation to isobutanol (engineered)
Pathway class: Fermentation to Alcohols; Fermentation of Pyruvate
Expected taxonomic range: Archaea; Eukaryota; Bacteria
